Adenocarcinoma genotypes encode for transformation via the Ras pathway supported by the calcium pathway and the integrator complex
GSVD- and tensor GSVD-uncovered patterns of DNA copy-number alterations predict adenocarcinomas survival in general and in response to platinum. Matthew W. Bradley, et al. APL Bioeng. 2019 Sep;3(3):036104. PMC6701977, F3

The adenocarcinoma genotypes encode for transformation via the Ras pathway supported by the calcium pathway and the integrator complex. The 6p + 12p LUAD, USEC, and OV genotypes are depicted in a diagram of the WGS technology-filled in, possibly LUAD-specific, multihistocompatibility complex (yellow) in addition to the Agilent microarray-described Ras and calcium pathways and integrator complex, which include CNAs unrecognized in adenocarcinomas prior to the discovery of the Agilent OV pattern (violet). Explicitly shown are amplifications (red) and deletions (green) of genes and transcript variants (rectangles), either adenocarcinoma-shared (black) or specific (blue), and relationships that directly or indirectly lead to increased (arrows) or decreased (bars) activities of the genes and transcripts and the tumor suppressor proteins p53 and p16 (circles).

Possible Homo sapiens genes, matched automatically to the figure's text: ITPR2, TNF, HLA-DQA1, HLA-DQB1, MIR200C, CDKN1B, MAPK14, SOX5, MIR141, MIR877, CDKN1A, RAD51AP1, PRIM2
Possible Mus musculus genes, matched automatically to the figure's text: ras, Itpr2, Tnf, Mir200c, Cdkn1b, Mapk14, Sox5, Mir141, Mir877, Cdkn1a, Rad51ap1, Prim2
